slc39a4 (ZFIN:ZDB-GENE-060315-8)
GO-CAM causal activity model. Organism: Danio rerio.

Annotated activities:
- slc39a4 acts causally upstream of or within zinc ion transport [PMID 16500426]
- slc39a4 has zinc ion transmembrane transporter activity [PMID 16500426]